MNXR199501: xylose isomerase

Reaction: beta-L-ribulofuranose (MNXM1371693) = beta-L-ribose (MNXM736176)
Mass and charge balanced.
EC numbers: 5.3.1.5 (xylose isomerase)

The same reaction in each source database:
- MetaCyc RXN-22740: L-ribulofuranose <=> beta-L-ribofuranse
